enabled by zic1 Drer
GO-CAM causal activity model. Organism: Danio rerio.

Activities:
1. activity of zic1 [PMID 37402774]
   is causally upstream of or within cranial suture morphogenesis [PMID 37402774]
2. activity of zic1 [PMID 37402774]
   is causally upstream of or within cranial skeletal system development [PMID 37402774]
3. activity of zic1 [PMID 37402774]
   is causally upstream of or within bone mineralization [PMID 37402774]
4. activity of prkar1aa [PMID 37402774]
   is causally upstream of or within cranial skeletal system development [PMID 37402774]
5. activity of prkar1aa [PMID 37402774]
   is causally upstream of or within bone mineralization [PMID 37402774]
6. activity of prkar1ab [PMID 37402774]
   is causally upstream of or within cranial skeletal system development [PMID 37402774]
7. activity of prkar1ab [PMID 37402774]
   is causally upstream of or within bone mineralization [PMID 37402774]
8. activity of atp6v1c1a [PMID 37402774]
   is causally upstream of or within cranial skeletal system development [PMID 37402774]
9. activity of atp6v1c1a [PMID 37402774]
   is causally upstream of or within bone mineralization [PMID 37402774]
10. activity of atp6v1c1b [PMID 37402774]
   is causally upstream of or within bone mineralization [PMID 37402774]
11. activity of atp6v1c1b [PMID 37402774]
   is causally upstream of or within cranial skeletal system development [PMID 37402774]

Gene products: atp6v1c1a, atp6v1c1b, prkar1aa, prkar1ab, zic1